Caption: Metabolic pathways in the coccolithophorid Emiliania huxleyi altered under ocean acidification (HC, CO2 1,000 μatm; pHNBS 7.81) based on proteomic, physiological and biochemical analyses. More phenolic compounds were biosynthesized, subsequently biodegraded and then metabolized via β-oxidation and Krebs cycle, generating more ATP in the HC-grown cells by mitochondrial respiration. This extra energy can be used to counter the effects of high CO2/low pH stress from the environment. Adenylate kinase (ADK) was upregulated, and glycolysis was accelerated in the HC-grown cells. On the other hand, nucleoside diphosphate kinase (NDPK) was downregulated, reflecting the slower loss of ATP loss in the HC-grown cells. The novel pathway including β-oxidation and the Krebs cycle becomes enhanced under ocean acidification to meet the extra energy requirement for maintaining homoeostasis. The red and green symbols represent up- and downregulated proteins or processes, respectively.
Paper: Ocean acidification increases the accumulation of toxic phenolic compounds across trophic levels. Peng Jin, et al. Nat Commun. 2015;6:8714. PMC4640080, F1
Pathway figure: Ocean acidification increases the accumulation of toxic phenolic compounds across trophic levels
